HS1BP3 (Homo sapiens): relations recorded in Comparative Toxicogenomics Database
This database curates links between chemicals and genes. Its gene-to-gene pairs are inferred by rule, often only because both genes are linked to the same chemical, so the cited papers may not show a direct effect.

HS1BP3 is affected by 2,3,7,8-tetrachlorodibenzodioxine [PMID 21570461, 22298810, 26377647]; 2-methylcholine [PMID 21179406]; CGP 52608 [PMID 28238834]; FR900359 [PMID 37730182]; Mercury [PMID 16823088]; aflatoxin B1 [PMID 30157460]; aristolochic acid A [PMID 33212167]; benzo[a]pyrene [PMID 27901495]; bisphenol A [PMID 26063408, 29275510]; cadmium atom [PMID 35301059, 37325564]; caffeine [PMID 35688186]; cisplatin [PMID 27594783]; copper(II) sulfate [PMID 19549813]; entinostat [PMID 27188386]; ivermectin [PMID 32959892]; methotrexate [PMID 24449571]; quercetin [PMID 21632981]; silicon dioxide [PMID 25895662]; sodium arsenite [PMID 29301061]; sunitinib [PMID 31533062]; temozolomide [PMID 31758290]; testosterone [PMID 33359661]; valproic acid [PMID 23179753, 25979313, 28001369].
HS1BP3 is in a complex with RORA.